RYK (RYK receptor-like tyrosine kinase)
Signalling relations curated in SPIKE. Organism: Homo sapiens.

Upstream: MIR96 inhibits (-) RYK. Luciferase activity assay [Mencia 2009, PMID 19363479]
Interacts with: WNT1 (IP) [PMID 15454084]; WNT3A (IP) [PMID 15454084]; CFTR (Y2H) [PMID 17145710]; FZD8 (IP) [PMID 15454084]; DVL1 [PMID 15454084]; WNT-FZ [PMID 15454084]